conserved hypothetical protein (PA2229); also called yiiM

Organism: Pseudomonas aeruginosa PAO1
Location: Cytoplasmic
Specific function: molybdenum ion binding, catalytic activity, pyridoxal phosphate binding

Gene Ontology:
Function: molybdenum ion binding; catalytic activity; pyridoxal phosphate binding